An enzyme

The enzyme described above: Deleted entry
EC 3.3.1.3
Class: Hydrolases > Acting on ether bonds > Thioether and trialkylsulfonium hydrolases (deleted sub-subclass)

Comment:
* Deleted entry: ribosylhomocysteinase. This enzyme was transferred to EC 3.2.1.148, ribosylhomocysteinase, which has since been deleted. The activity is most probably attributable to EC 4.4.1.21, S-ribosylhomocysteine lyase

History:
* EC 3.3.1.3 created 1972, deleted 2001
